Isopropylamine
KEGG compound C06748
Also called: 2-Aminopropane; Monoisopropylamine; 2-Propanamine

Properties
Formula: C3H9N
Exact mass: 59.0735
Mol weight: 59.11

Reactions
N-Isopropylammelide + H2O <=> Cyanuric acid + Isopropylamine (R05560, EC 3.5.4.42)

Cross-references
CAS: 75-31-0
PubChem: 8969
PDB-CCD: G4O[PDBj]
NIKKAJI: J1.451F
